A KEGG ortholog group

[Reactions catalysed]
Propane + NADH + H+ + Oxygen <=> Propan-2-ol + NAD+ + H2O (R10702)

[Pathways]
Butanoate metabolism (map00650)
Metabolic pathways (map01100)

This ortholog is propane monooxygenase reductase component.
KEGG ortholog K18225
Symbol: prmB
EC: 1.18.1.-

[Cross-references]
COG: COG0543 COG0633

[References]
Kotani T et al. Propane monooxygenase and NAD+-dependent secondary alcohol dehydrogenase in propane metabolism by Gordonia sp. strain TY-5. J Bacteriol 185:7120-8 (2003) PMID:14645271
